Relations of Homo sapiens JMJD7-PLA2G4B in Comparative Toxicogenomics Database, through Pathway Commons
Pathway Commons computed the links between genes from records about chemicals. Many just mean that two genes share a chemical or a treatment in the cited papers.

JMJD7-PLA2G4B has its expression controlled by INS [PMID 28628672].
JMJD7-PLA2G4B is affected by 3-isobutyl-1-methyl-7H-xanthine [PMID 28628672]; CGP 52608 [PMID 28238834]; acrylamide [PMID 32763439]; aflatoxin B1 [PMID 27153756, 30157460]; benzo[a]pyrene [PMID 30157460]; benzo[e]pyrene [PMID 30157460]; bis(2-ethylhexyl) phthalate [PMID 31163220]; bisphenol A [PMID 28628672, 37244401]; cisplatin [PMID 27392435]; cyclosporin A [PMID 27989131]; dexamethasone [PMID 28628672]; indometacin [PMID 28628672]; methapyrilene [PMID 30157460]; urethane [PMID 28818685]; valproic acid [PMID 29154799].
JMJD7-PLA2G4B is in a complex with RORA.